Organism: Homo sapiens
Source: CORUM
Purification: coimmunoprecipitation
Reference: PMID 17525340

Subunits (4):
- UIMC1 (ubiquitin interaction motif containing 1): BRCA1-A complex subunit RAP80
- RBBP8 (RB binding protein 8, endonuclease): DNA endonuclease RBBP8
- BARD1 (BRCA1 associated RING domain 1): BRCA1-associated RING domain protein 1
- BRCA1 (BRCA1 DNA repair associated): Breast cancer type 1 susceptibility protein

Complex: BRCA1 C complex
Functions: cell cycle checkpoint signaling; nucleus; DNA recombination
Disease: BRCA1 is involved in breast cancer.
